Organism: Kluyveromyces lactis (strain ATCC 8585 / CBS 2359 / DSM 70799 / NBRC 1267 / NRRL Y-1140 / WM37) (Yeast) (Candida sphaerica)

Sub-pathway: L-ornithine and N-acetyl-L-glutamate from L-glutamate and N(2)-acetyl-L-ornithine (cyclic)
Step 1 of 1: Arginine biosynthesis bifunctional protein ArgJ, mitochondrial, gene KLLA0F26268g, UniProt Q6CII9, EC 2.3.1.35, 2.3.1.1
  N(2)-acetyl-L-ornithine + L-glutamate = N-acetyl-L-glutamate + L-ornithine [RHEA:15349]
  L-glutamate + acetyl-CoA = N-acetyl-L-glutamate + CoA + H(+) [RHEA:24292]
  Location: Mitochondrion matrix
  Evidence for the pathway: by sequence model

Sub-pathway: N(2)-acetyl-L-ornithine from L-glutamate
Step 1 of 4: Amino-acid acetyltransferase, mitochondrial, gene ARG2 (KLLA0D06523g), UniProt Q6CRT7, EC 2.3.1.1
  L-glutamate + acetyl-CoA = N-acetyl-L-glutamate + CoA + H(+) [RHEA:24292]
  Location: Mitochondrion
  Function: N-acetylglutamate synthase involved in arginine biosynthesis.
Step 1 of 4: Arginine biosynthesis bifunctional protein ArgJ, mitochondrial, gene KLLA0F26268g, UniProt Q6CII9, EC 2.3.1.35, 2.3.1.1
  N(2)-acetyl-L-ornithine + L-glutamate = N-acetyl-L-glutamate + L-ornithine [RHEA:15349]
  L-glutamate + acetyl-CoA = N-acetyl-L-glutamate + CoA + H(+) [RHEA:24292]
  Location: Mitochondrion matrix
  Evidence for the pathway: by sequence model
Step 4 of 4: Acetylornithine aminotransferase, mitochondrial, gene ARG8 (KLLA0E21153g), UniProt O14433, EC 2.6.1.11
  N(2)-acetyl-L-ornithine + 2-oxoglutarate = N-acetyl-L-glutamate 5-semialdehyde + L-glutamate [RHEA:18049]
  Cofactors: pyridoxal 5'-phosphate
  Location: Mitochondrion matrix

Sub-pathway: carbamoyl phosphate from bicarbonate
Step 1 of 1: Carbamoyl phosphate synthase arginine-specific small chain, gene CPA1 (KLLA0F24882g), UniProt Q6CIQ1, EC 6.3.5.5
  hydrogencarbonate + L-glutamine + 2 ATP + H2O = carbamoyl phosphate + L-glutamate + 2 ADP + phosphate + 2 H(+) [RHEA:18633]
  L-glutamine + H2O = L-glutamate + NH4(+) [RHEA:15889]
  Location: Cytoplasm
  Evidence for the pathway: by similarity

Pathway: L-arginine biosynthesis (amino-acid biosynthesis) in Kluyveromyces lactis (strain ATCC 8585 / CBS 2359 / DSM 70799 / NBRC 1267 / NRRL Y-1140 / WM37) (Yeast) (Candida sphaerica).
